Regulon: AcnB regulon
Organism: Escherichia coli K-12 MG1655
Source: RegulonDB 14.5
Regulator type: regulator
Targets: 1 genes (1 activated, 0 repressed, 0 both)
Sequences: binding site in capitals, flanks in lower case

Regulated transcription units and genes:
- acnB: acnB, AcnB
    activator, site agactgcggtTTAAAAAGTCAGCGCACGCGCTGCGCATAAACGAcacaatgccc at 2610.5 from the first gene; weak evidence (inferred from direct assay). PMID 25092924
